MNXR191394: 2-heptyl-3-hydroxy-4(1H)-quinolone synthase

Reaction: NADH + 2-heptyl-4-quinolone + H(+) + O2 = 2-heptyl-3-hydroxy-4(1H)-quinolone + NAD(+) + H2O
Mass and charge balanced.
Compounds:
- NADH (MNXM10; chebi:57945), C21H27N7O14P2, charge -2, SMILES NC(=O)C1=CN([C@@H]2O[C@H](COP(=O)([O-])OP(=O)([O-])OC[C@H]3O[C@@H](N4C=NC5=C4N=CN=C5N)[C@H](O)[C@@H]3O)[C@@H](O)[C@H]2O)C=CC1
- 2-heptyl-4-quinolone (MNXM1112494; metacycM:CPD-12836), C16H21NO, charge 0, SMILES CCCCCCCC1=CC(=O)C2=C(C=CC=C2)N1
- H(+) (MNXM1; mnx:PROTON), H, charge 1, SMILES [H+]
- O2 (MNXM735438; chebi:15379), O2, charge 0, SMILES O=O
- 2-heptyl-3-hydroxy-4(1H)-quinolone (MNXM14242; chebi:29472), C16H21NO2, charge 0, SMILES CCCCCCCC1=C(O)C(=O)C2=C(C=CC=C2)N1
- NAD(+) (MNXM8; chebi:57540), C21H26N7O14P2, charge -1, SMILES NC(=O)C1=CC=C[N+]([C@@H]2O[C@H](COP(=O)([O-])OP(=O)([O-])OC[C@H]3O[C@@H](N4C=NC5=C4N=CN=C5N)[C@H](O)[C@@H]3O)[C@@H](O)[C@H]2O)=C1
- H2O (WATER; mnx:WATER), H2O, charge 0, SMILES [H]O[H]
EC numbers: 1.14.13.182 (2-heptyl-3-hydroxy-4(1H)-quinolone synthase)

The same reaction in each source database:
- MetaCyc RXN-11849: 2-heptyl-4-quinolone + NADH + dioxygen + H+ => 2-heptyl-3-hydroxy-4-quinolone + NAD+ + H2O
